Possible Homo sapiens genes, matched automatically to the figure's text: LPA, LPP, AGK

Caption: Composite phospholipid metabolic pathways derived from in vitro and in vivo investigations. [] EPA/DHA supplementation may affect: 1) plasma content of LPC and the pathway(s) leading to its synthesis; 2) plasma content of LPA and the pathway(s) leading to its synthesis. The dashed line to autotaxin indicates that the potential for aspirin to inhibit this pathway. LPP (lipid phosphate phosphatase) and acylglycerol kinase (AGK) regulate the balance of LPA and monoacylglycerol.
Paper: The Effects of EPA, DHA, and Aspirin Ingestion on Plasma Lysophospholipids and Autotaxin. RC Block, et al. Prostaglandins Leukot Essent Fatty Acids. ;82(2-3):87-95. PMC2926929, F1
Pathway figure: The Effects of EPA, DHA, and Aspirin Ingestion on Plasma Lysophospholipids and Autotaxin
